Relations of Homo sapiens PYROXD2 in Comparative Toxicogenomics Database, through Pathway Commons
Gene-to-gene relations here were derived automatically, often by joining two papers through a shared chemical. They need not mean that one gene acts on the other.

PYROXD2 has its expression controlled by NOG [PMID 27188386].
PYROXD2 is affected by Arsenic [PMID 25304211, 32525701]; Butylparaben [PMID 17121429]; Resveratrol [PMID 25888808]; S-(1,2-dichlorovinyl)-L-cysteine [PMID 35811015]; aflatoxin B1 [PMID 27153756]; aristolochic acid A [PMID 33212167]; belinostat [PMID 27188386]; benzo[a]pyrene [PMID 27901495]; bisphenol A [PMID 31601247]; cadmium atom [PMID 35301059]; calcitriol [PMID 26485663]; diazinon [PMID 22964155]; dorsomorphin [PMID 27188386]; doxorubicin [PMID 29803840]; entinostat [PMID 27188386]; lipopolysaccharide [PMID 35811015]; nickel atom [PMID 24768652, 25583101]; paracetamol [PMID 26690555, 33387578]; silicon dioxide [PMID 25895662]; sunitinib [PMID 31533062]; temozolomide [PMID 31758290]; valproic acid [PMID 29154799]; vorinostat [PMID 26272509, 27188386].